# (E)-4-hydroxy-3-methylbut-2-en-1-yl-diphosphate:oxidized flavodoxin oxidoreductase
KEGG reaction R10859

[Equation]
1-Hydroxy-2-methyl-2-butenyl 4-diphosphate + H2O + Oxidized flavodoxin <=> 2-C-Methyl-D-erythritol 2,4-cyclodiphosphate + Reduced flavodoxin

[Compounds]
H2O (C00001, H2O)
Reduced flavodoxin (C02745)
Oxidized flavodoxin (C02869)
2-C-Methyl-D-erythritol 2,4-cyclodiphosphate (C11453, C5H12O9P2)
1-Hydroxy-2-methyl-2-butenyl 4-diphosphate (C11811, C5H12O8P2)

[Substrate-product pairs]
2-C-Methyl-D-erythritol 2,4-cyclodiphosphate / 1-Hydroxy-2-methyl-2-butenyl 4-diphosphate (RC01486)

[Pathways]
Terpenoid backbone biosynthesis (map00900)
Metabolic pathways (map01100)
Biosynthesis of secondary metabolites (map01110)

[Modules]
C5 isoprenoid biosynthesis, non-mevalonate pathway (M00096)

[Enzymes]
(E)-4-hydroxy-3-methylbut-2-enyl-diphosphate synthase (flavodoxin) (EC 1.17.7.3)

[Orthologs]
(E)-4-hydroxy-3-methylbut-2-enyl-diphosphate synthase (gcpE, ispG, K03526): Arabidopsis HDS; E. coli ispG

[Cross-references]
RHEA: 43607
